Causal activity model. Organism: Mus musculus.

1. phosphorylase kinase activity, enabled by Phkg2 [mutant phenotype: PMID 28725458, PMID 34083142]
   occurs in: cytosol
   part of: biological regulation [PMID 34083142]
   directly positively regulates (+) step 2 (Pygl glycogen phosphorylase activity)

2. glycogen phosphorylase activity, enabled by Pygl [direct assay: PMID 34673295]
   occurs in: cytosol
   part of: glycogen catabolic process [PMID 31701076]
   provides input for step 3 (Agl 4-alpha-glucanotransferase activity); step 7 (Pgm1 phosphoglucomutase activity); step 6 (Pgm2 phosphoglucomutase activity)

3. 4-alpha-glucanotransferase activity, enabled by Agl [mutant phenotype: PMID 24613482]
   occurs in: cytosol [PMID 24613482]
   part of: glycogen catabolic process [PMID 24613482, PMID 25092169]
   provides input for step 4 (Agl amylo-alpha-1,6-glucosidase activity)

4. amylo-alpha-1,6-glucosidase activity, enabled by Agl [mutant phenotype: PMID 24613482, PMID 25092169]
   occurs in: cytosol [PMID 24613482]
   output: alpha-D-glucose [PMID 24613482, PMID 25092169]
   part of: glycogen catabolic process [PMID 24613482, PMID 25092169]
   provides input for step 5 (Pygl glycogen phosphorylase activity)

5. glycogen phosphorylase activity, enabled by Pygl [direct assay: PMID 34673295]
   occurs in: cytosol
   part of: glycogen catabolic process [PMID 31701076]
   provides input for step 7 (Pgm1 phosphoglucomutase activity); step 6 (Pgm2 phosphoglucomutase activity)

6. phosphoglucomutase activity, enabled by Pgm2 [direct assay: PMID 4646763]
   occurs in: cytosol
   output: alpha-D-glucose 6-phosphate(2-) [PMID 4646763]
   part of: glycogen catabolic process [PMID 927504]

7. phosphoglucomutase activity, enabled by Pgm1 [direct assay: PMID 4646763]
   occurs in: cytosol
   output: alpha-D-glucose 6-phosphate(2-) [PMID 4646763]
   part of: glycogen catabolic process [PMID 28882528]

8. biological regulation
   positively regulates (+) glycogen catabolic process [mutant phenotype: PMID 34083142]

Gene products: Agl, Pgm1, Pgm2, Phkg2, Pygl

Model: Positive regulation of glycogen catabolic process 1 (Mouse)